# Pseudoaconitine
KEGG compound C08704

[Properties]
  Formula: C36H51NO12
  Exact mass: 689.3411
  Mol weight: 689.79

[Classification]
  Phytochemical compounds > Alkaloids > Alkaloids derived by amination reactions > Terpenoid alkaloids

[Cross-references]
  CAS: 127-29-7
  PubChem: 10897
  ChEBI: 8601
  KNApSAcK: C00001660
  J-GLOBAL: J21.675E
